MNXR122672: RXN-9170.c

Reaction: 2-oxohexa-4,5-cyclopropyl-5-enoate (MNXM8075) = 2-oxopenta-3,4-dienoic acid (MNXM9887)
Not balanced or not checked.
Compounds:
- 2-oxohexa-4,5-cyclopropyl-5-enoate (MNXM8075; metacycM:CPD-9735), C6H5O3, charge -1, SMILES C=C1CC1C(=O)C(=O)[O-]
- 2-oxopenta-3,4-dienoic acid (MNXM9887; chebi:133363), C5H4O3, charge 0, SMILES C=C=CC(=O)C(=O)O

The same reaction in each source database:
- MetaCyc RXN-9170: 2-oxopenta-3,4-dienoate => 2-oxohexa-4,5-cyclopropyl-5-enoate
- ModelSEED rxn25414 (RXN-9170.c): 2-oxopenta-3,4-dienoate = 2-(2-methylidenecyclopropyl)-2-oxoacetate
